Organism: Sulfolobus acidocaldarius (strain ATCC 33909 / DSM 639 / JCM 8929 / NBRC 15157 / NCIMB 11770)

Sub-pathway: 5-phospho-alpha-D-ribose 1-diphosphate from D-ribose 5-phosphate (route I)
Step 1 of 1: Ribose-phosphate pyrophosphokinase, gene prs (Saci_1282), UniProt Q4J9A6, EC 2.7.6.1
  D-ribose 5-phosphate + ATP = 5-phospho-alpha-D-ribose 1-diphosphate + AMP + H(+) [RHEA:15609]
  Cofactors: Mg(2+)
  Location: Cytoplasm
  Function: Involved in the biosynthesis of the central metabolite phospho-alpha-D-ribosyl-1-pyrophosphate (PRPP) via the transfer of pyrophosphoryl group from ATP to 1-hydroxyl of ribose-5-phosphate (Rib-5-P).
  Evidence for the pathway: by sequence model

Pathway: 5-phospho-alpha-D-ribose 1-diphosphate biosynthesis (metabolic intermediate biosynthesis) in Sulfolobus acidocaldarius (strain ATCC 33909 / DSM 639 / JCM 8929 / NBRC 15157 / NCIMB 11770).
